Category: Epilepsy, Tonic
Organism: Homo sapiens
Source: DisGeNet, disease

Members (4):
- CACNB4, CHRNA7, JRK, SCN1A